# beta-lactamase class A TEM
KEGG ortholog K18698
Symbol: blaTEM
EC: 3.5.2.6

Reactions catalysed
* Penicillin + H2O <=> Penicilloic acid (R06363)

Pathways
* beta-Lactam resistance (map01501)

Functional classification
* KEGG Orthology (KO) > Brite Hierarchies > Protein families: signaling and cellular processes > Antimicrobial resistance genes
* Enzymes > 3. Hydrolases > 3.5  Acting on carbon-nitrogen bonds, other than peptide bonds > 3.5.2  In cyclic amides > 3.5.2.6  beta-lactamase
* Antimicrobial resistance genes > Gene variants > beta-Lactamase genes > Class A [MT]
* Antimicrobial resistance: KEGG signatures [br01600.html] > Signature KOs for antimicrobial resistance

Cross-references
* COG: COG2367
* GO: 0008800

References
* Sutcliffe JG. Nucleotide sequence of the ampicillin resistance gene of Escherichia coli plasmid pBR322. Proc Natl Acad Sci U S A 75:3737-41 (1978) PMID:358200
* Bradford PA. Extended-spectrum beta-lactamases in the 21st century: characterization, epidemiology, and detection of this important resistance threat. Clin Microbiol Rev 14:933-51, table of contents (2001) doi:10.1128/CMR.14.4.933-951.2001
